IGFBP2: pathway-derived functional interactions
Reactome functional interaction network. Organism: Homo sapiens.

IGFBP2 is acted on by [expression control] NFKB1, SP1.
IGFBP2 is functionally linked, without direction, to [same complex, shared input] IGF1, IGF2.